Pathway figure: Comparative genomics of Clostridium butyricum reveals a conserved genome architecture and novel virulence-related gene clusters
Paper: Comparative genomics of Clostridium butyricum reveals a conserved genome architecture and novel virulence-related gene clusters. Orlagh H. Anderson, et al. Microb Genom. 2025;11(8). PMC12342839, F6

Caption: (a) The predicted uptake routes and catabolic pathways for the six major monosaccharides present in host colonic mucin glycans. Pathways were determined using known orthologues in other Clostridia and Gram-positive mucin-degrading bacteria. FucP, l-fucose-proton symporter; FucU, l-fucose mutarotase; FucI, l-fucose isomerase; FucK, l-fuculokinase; FucA, l-fuculose phosphate aldolase; FucO, lactaldehyde reductase; NagA, N-acetylglucosamine-6-phosphate deacetylase; NagB, glucosamine-6-phosphate deaminase; SiaT, sialic acid transporter; NanA, N-acetylneuraminate lyase; NagK, N-acetylglucosamine kinase; NanE, N-acetylmannosamine-6-phosphate 2-epimerase; LacAB, galactose-6-phosphate isomerase; LacC, tagatose-6-phosphate kinase; GatY, tagatose-1,6-bisphosphate aldolase; AgaA, N-acetylgalactosamine-6-phosphate deacetylase; AgaS, galactosamine-6-phosphate isomerase; ManA, mannose-6-phosphate isomerase. (b) The organization of genes in the fucose catabolic gene clusters present in C. butyricum in 5521 and C. perfringens ATCC 13124. The organization of these genes is identical across the C. butyricum strains 5521, CDC_51205, BoNT E BL6262 and BL-5262-9RE
